Sp5 (MGI:MGI:1927715)
Organism: Mus musculus
Type: Gene Ontology causal activity model

Annotated activities:
- Sp5 has DNA binding [sequence similarity: PMID 15820306]
- Sp5 acts causally upstream of or within obsolete cellular response to organic cyclic compound [direct assay: PMID 25535395]
- Sp5 acts causally upstream of or within post-anal tail morphogenesis [genetic interaction: PMID 11071760]
- Sp5 acts causally upstream of or within bone morphogenesis [genetic interaction: PMID 11071760]
- Sp5 has sequence-specific DNA binding [direct assay: PMID 11071760]